# DNA methyltransferase 1
Class: enzyme
Family: Methyltransferases
Genes: human DNMT1; mouse Dnmt1; rat Dnmt1

Ligands:
1. CM-272 (inhibitor, inhibition; pIC50 6.4; human; PMID 28548080)
2. GSK3685032 (inhibitor, inhibition, selective; pIC50 6.6; human)
3. SGI-1027 (inhibitor, inhibition; pIC50 6.1; human; PMID 24387159)
4. bromo-deaza-SAH (inhibitor, inhibition; pKi 6.0; human; PMID 23433670)
5. DNMT1 degrader 6k (binding; pIC50 6.7; human; Molecular glue degrader)